Regulated entity: RALB
Type: protein
Organism: Homo sapiens
Identifier: P11234
Protein name: Ras-related protein Ral-B

Curated causal relations that act on it:
- PRKCA (Protein kinase C alpha type) acts, with unknown effect, on RALB by phosphorylation at Ser198 (KSSKNKKsFKERCCL).
  Evidence (PMID 20940393; Homo sapiens): Here we test this hypothesis and show that ralb is phosphorylated at s198 by protein kinase c (pkc). this indicates phosphorylation of ralb is important for the development of lung metastasis in human bladder cancer cells.